Pathway figure: MiR-146b-3p mediated regulatory mechanism in myoblast proliferation, differentiation, and apoptosis
Paper: The Inhibition on MDFIC and PI3K/AKT Pathway Caused by miR-146b-3p Triggers Suppression of Myoblast Proliferation and Differentiation and Promotion of Apoptosis. Weiling Huang, et al. Cells. 2019 Jul;8(7):656. PMC6678156, F8
Possible Homo sapiens genes, matched automatically to the figure's text: PIK3CG, AKT2, PIK3CD, PIK3CB, PIK3R3, PIK3R5, PIK3R4, AKT1, AKT3, PIK3R6, MDFIC, PIK3CA

Caption: Model of miR-146b-3p mediated regulatory mechanism in myoblast proliferation, differentiation, and apoptosis. In simple terms, miR-146b-3p downregulates the expression of AKT1 and MDFIC by targeting the 3′UTR of their mRNA. Both the phosphorylation of AKT1 and AKT can trigger the activation of PI3K/AKT pathway, thereby promoting the expression of cell cycle-related genes and myoblast differentiation-related genes and suppress cell apoptosis-related genes, which in turn facilitate cell proliferation and differentiation and inhibit apoptosis. In addition, the expression of MDFIC can also lead to the same effect.
